# TrpR regulon

Organism: Shewanella denitrificans OS217
Source: RegPrecise 3
Regulator type: Transcription factor
Regulation mode: repressor
Size: 3 genes in 2 operons
Method: comparative genomics reconstruction; positions are relative to the first gene's start codon

Regulated operons:
- aroF-tyrA. Site: TGTAATGGTGTATCATTACA at -60 (score 6.5). Genes: aroF (Sden_2750): 2-keto-3-deoxy-D-arabino-heptulosonate-7-phosphate synthase (EC 2.5.1.54); tyrA (Sden_2749): Chorismate mutase I (EC 5.4.99.5) / Cyclohexadienyl dehydrogenase (EC 1.3.1.12)(EC 1.3.1.43).
- trpR. Site: TGTACTGCCATGGCATGACA at -33 (score 4.8). Genes: trpR (Sden_2743): Trp operon repressor.

Biological process: Aromatic amino acid metabolism
Effector: Tryptophan
Regulator family: TrpR
Regulator locus tag: Sden_2743
Regulog: TrpR - Shewanellaceae
